RTN1
Organism: Homo sapiens
Identifier: Q16799
Protein name: Reticulon-1

Regulation collected from pathway and interaction resources:
Signalling regulators without a cited paper, each acts on RTN1: FGFR1 [PhosphoPoint]
Binding partners, no direction known: BCL2L1 [HPRD, SPIKE; PMID 11126360, 16189514]; FHIP1B [HPRD, SPIKE; PMID 16189514, 17145710]; PLEKHF2 [HPRD, SPIKE; PMID 16189514]; UGCG [HPRD, SPIKE; PMID 12873973, 16189514]

Intercellular roles and location: intracellular, transmembrane